Role of GKN1 in gastric cancer
The Role of Gastrokine 1 in Gastric Cancer. Jung Hwan Yoon, et al. J Gastric Cancer. 2014 Sep;14(3):147-155. PMC4199881, F1

Role of GKN1 in gastric cancer. GKN1 induces apoptosis through the death receptor dependent pathway and inhibits Helicobacter pylori CagA injection into gastric epithelial cells. GKN1 also reduces reactive oxygen species production by up-regulating the expression of antioxidant enzymes, such as MnSOD and catalase. At the intracellular level of gastric epithelial cells, GKN1 induces miR-185 expression by down-regulating c-myc, which in turn inhibits epigenetic modification of genomic DNA and stimulates the expression of negative cell cycle regulators, including p53, p21, and p16. In addition, GKN1 inhibits epithelial mesenchymal transition by inactivating PI3K/Akt and β-catenin signaling pathway, resulting in the disruption of invasion and metastasis of gastric cancer cells. Blue line: stimulator, Red line: inhibitor. GKN1 = gastrokine 1; ROS = reactive oxygen species; NF-κB = nuclear factor-κB; COX2 = cyclooxygenase-2; CASP3 = caspase 3; CASP8 = caspase 8; CDH1 = cadherin 1; DNMT1 = DNA methyltransferase 1; EZH2 = enhancer of zeste homolog 2; PI3K = phosphatidylinositol 3-kinase; IKKα/β = IκB kinase α/β.

Automatic matches of the figure's words to Homo sapiens gene names (unchecked): GKN1, CTNNB1, CASP8, CASP3, CDH1, MT-CO2, DNMT1, EZH2
